Source: MetaCyc pathway diagram

Processes:
1. D-glucopyranose + a plant soluble heteroglycan => a plant soluble heteroglycan + maltose
   catalysed by: disproportionating enzyme
2. a plant soluble heteroglycan + phosphate => a plant soluble heteroglycan + α-D-glucopyranose 1-phosphate
   catalysed by: α-glucan phosphorylase
3. ATP + D-glucopyranose => ADP + H+ + D-glucopyranose 6-phosphate
   catalysed by: glucokinase; GlcK; fructokinase / hexokinase; hexokinase [chloroplast stroma]; hexokinase; hexokinase-3 [membrane]; Glk (needs or is activated by Mg2+, Co2+, Mn2+); hK I [membrane]; Glk (needs or is activated by Co2+, Mn2+) (inhibited by ADP, β-D-glucose 6-phosphate); hexokinase-2 [mitochondrial outer membrane]; Glk (inhibited by D-glucosamine, phosphoenolpyruvate); GLK; glucokinase (inhibited by β-D-glucose 6-phosphate, ADP)
4. D-glucopyranose 6-phosphate <=> α-D-glucopyranose 1-phosphate
   catalysed by: phosphoglucomutase (needs or is activated by Mg2+, α-glucose 1,6-bisphosphate, his, 1H-imidazole, cys) (inhibited by vanadate); phosphoglucomutase; PGM 1 [cytoplasm]; PgmA (needs or is activated by Mg2+, α-glucose 1,6-bisphosphate); PGM 2 (needs or is activated by Mg2+); phosphoglucomutase-2 (inhibited by Li+); phosphoglucomutase-1; PgmA; AlgC; PgmA (inhibited by β-D-fructose 2,6-bisphosphate); Pgm (needs or is activated by Mg2+, α-glucose 1,6-bisphosphate, cys) (inhibited by Cu+, Mn2+, α-D-glucopyranose 1-phosphate, Al3+, coenzyme A, p-chloromercuribenzoate, α-glucose 1,6-bisphosphate, dTDP, Be2+, GTP, acetyl-CoA, Fe2+); StpPGM; PgcA; PGM 2
5. α-D-glucopyranose 1-phosphate + UTP + H+ <=> diphosphate + UDP-α-D-glucose
   catalysed by: AglF; UDP-glucose pyrophosphorylase 2; UDP-glucose pyrophosphorylase / UDP-galactose pyrophosphorylase; GalU; GtaB; AT2G35020.1; UDP-glucose pyrophosphorylase; UDP-galactose/glucose pyrophosphorylase; Ugp; UDP-sugar pyrophosphorylase; UDP-glucose pyrophosphorylase (needs or is activated by Mg2+) (inhibited by CDTA); UDP-L-arabinose pyrophosphorylase [multifunctional] (needs or is activated by Mg2+, Mn2+) (inhibited by diphosphate)
6. D-glucopyranose 6-phosphate <=> F6P
   catalysed by: Pgi (inhibited by phosphoenolpyruvate, D-gluconate 6-phosphate); cytosolic glucose-6-phosphate isomerase [cytoplasm]; plastidic phosphoglucose isomerase [plastid]; glucose-6-phosphate isomerase; PHI [amyloplast] (inhibited by Ni2+ [amyloplast], D-ribose 5-phosphate [amyloplast], D-gluconate 6-phosphate [amyloplast], Hg2+ [amyloplast], Sr2+ [amyloplast], D-ribulose 5-phosphate [amyloplast], Cd2+ [amyloplast], Zn2+ [amyloplast]); Pgi; FruI; Pgi (inhibited by D-gluconate 6-phosphate); PgiA (inhibited by β-D-fructose 1,6-bisphosphate, β-D-fructofuranose 1-phosphate, α-D-mannopyranose 6-phosphate); SA-36
7. F6P + UDP-α-D-glucose => sucrose 6F-phosphate + UDP + H+
   catalysed by: 004842; sucrose-phosphate synthase (needs or is activated by β-D-glucose 6-phosphate) (inhibited by D-sorbitol 6-phosphate); sucrose phosphate synthase; Sps (needs or is activated by β-D-fructose 1,6-bisphosphate, Mg2+, ATP) (inhibited by β-D-fructofuranose 1-phosphate, β-D-glucose 6-phosphate, AMP)
8. H2O + sucrose 6F-phosphate => phosphate + sucrose
   catalysed by: Os01g0376700 (needs or is activated by Mg2+ [cytoplasm]) (inhibited by sucrose [cytoplasm], Zn2+ [cytoplasm]); Sps (needs or is activated by Mg2+, ATP, β-D-fructose 1,6-bisphosphate) (inhibited by AMP, β-D-fructofuranose 1-phosphate, β-D-glucose 6-phosphate)

This is the pathway sucrose biosynthesis II

Identifier: PWY-7238
